STAT3 (signal transducer and activator of transcription 3) (part 2 of 2)
Homo sapiens, OmniPath curated transcription factor targets

Targets, with the resources that list them, continued:
- KLK11: ENCODE-distal
- KLK5: ENCODE-distal
- KLK6: ENCODE-distal
- KLK7: ENCODE-distal
- KLK8 (kallikrein related peptidase 8): ENCODE-distal
- KLK9 (kallikrein related peptidase 9): ENCODE-distal
- KRABD2: ENCODE-proximal
- KRT13: CollecTRI, ENCODE-distal, GEREDB; PMID 12865943
- KRT14: ENCODE-distal
- KRT15 (keratin 15): ENCODE-distal
- KRT17: CollecTRI, DoRothEA, ENCODE-proximal, ExTRI, NTNU.Curated, SIGNOR, TRRUST; PMID 21796151
- KRT31: ENCODE-distal
- KRT5: ENCODE-proximal
- KRT6A: ENCODE-proximal
- KRTDAP: ENCODE-distal
- KSR1: DoRothEA, ENCODE-proximal, ReMap
- KYNU: ENCODE-proximal
- LAMA3: DoRothEA, ENCODE-distal, ReMap
- LAMB3: ENCODE-proximal
- LAMC2: ENCODE-distal
- LAT: ENCODE-distal
- LBP: ARACNe-GTEx, CollecTRI, DoRothEA, DoRothEA-A, ExTRI, GEREDB, HTRI, HTRIdb, NTNU.Curated, RegNetwork, TRED; PMID 8668165
- LCAT: CollecTRI, DoRothEA, GEREDB, TRRUST; PMID 12032172
- LCN2: CollecTRI, ENCODE-proximal, GEREDB; PMID 15730854
- LCP1: ENCODE-distal
- LDLR: ARACNe-GTEx, DoRothEA, ENCODE-proximal, ReMap
- LENG9: ENCODE-proximal
- LEP: CollecTRI, DoRothEA, ExTRI, NTNU.Curated, TRRUST; PMID 18242580, 19492417, 23963458
- LEPR: ENCODE-proximal
- LEPROT: ENCODE-proximal
- LGALS3BP: CollecTRI, DoRothEA, ExTRI, NTNU.Curated, TRRUST; PMID 18594176
- LIMA1: ENCODE-proximal
- LINC00518: ENCODE-proximal
- LINC01554: ENCODE-proximal
- LINS1: ENCODE-proximal
- LIPG: ENCODE-distal
- LMNA: DoRothEA, ENCODE-proximal, ReMap
- LRG1: ENCODE-proximal
- LSR: ENCODE-distal
- LTB4R2: ENCODE-proximal
- LTBP1 (latent transforming growth factor beta binding protein 1): CollecTRI, DoRothEA, ReMap, TRRUST; PMID 22814105
- LY86: ENCODE-distal
- LYPD1: ENCODE-proximal
- LYRM1: ENCODE-proximal
- LYZL2: ENCODE-proximal
- MBNL1: DoRothEA, ENCODE-proximal, ReMap
- MCL1 (MCL1 apoptosis regulator, BCL2 family member): ARACNe-GTEx, CollecTRI, DoRothEA, ExTRI, KEGG, NTNU.Curated, RegNetwork, TFactS, TRED, TRRUST; PMID 11160159, 15184887, 15469392, 15805299, 16048438, 16317687, 16432172, 17880940 and 7 more
- MDC1: CollecTRI, DoRothEA, TRRUST; PMID 20804538
- MED16: ENCODE-proximal
- MICA: CollecTRI, DoRothEA, ExTRI, NTNU.Curated, Pavlidis2021, TRRUST; PMID 21257710, 23686482
- MIIP (migration and invasion inhibitory protein): ENCODE-proximal
- MLPH: ENCODE-distal
- MMP1: CollecTRI, DoRothEA, ExTRI, NTNU.Curated, Pavlidis2021, TRRUST; PMID 11665970, 14688368, 16205632, 17460772, 21410405
- MMP10: CollecTRI, DoRothEA, TRRUST; PMID 16205632
- MMP14: CollecTRI, DoRothEA, ExTRI, NTNU.Curated, TRRUST; PMID 14673954
- MMP2: CollecTRI, DoRothEA, ExTRI, GEREDB, NTNU.Curated, TRRUST; PMID 15116091, 16540670, 17533737, 19082717, 19284568, 20069389, 20482858, 20939432 and 1 more
- MMP3: CollecTRI, DoRothEA, ExTRI, IntAct, NTNU.Curated, TRRUST; PMID 17460772, 23967200
- MMP7: CollecTRI, DoRothEA, ExTRI, NTNU.Curated, TRRUST; PMID 11774033, 11922392, 16494848, 18411043, 20939893
- MMP9: CollecTRI, DoRothEA, ExTRI, NTNU.Curated, TRRUST; PMID 17572495, 20067773
- MON1B: ENCODE-proximal
- MPHOSPH6 (M-phase phosphoprotein 6): ENCODE-distal
- MSANTD3: ENCODE-proximal
- MT1L (metallothionein 1L (pseudogene)): ENCODE-proximal
- MT2A: ENCODE-proximal
- MTHFS: ENCODE-proximal
- MTRNR2L1: ENCODE-proximal
- MUC1: CollecTRI, DoRothEA, ENCODE-proximal, ExTRI, HOCOMOCO, NTNU.Curated, RegNetwork, TFactS, TRED, TRRUST; PMID 11084045, 17151127, 19578748, 21325207, 24491543
- MUC4: CollecTRI, DoRothEA, ExTRI, NTNU.Curated, RegNetwork, TRED, TRRUST; PMID 15485908, 18573283
- MUC5B: CollecTRI, DoRothEA, TRRUST; PMID 15485908
- MVP (major vault protein): ENCODE-proximal
- MYC: ARACNe-GTEx, CollecTRI, DoRothEA, ENCODE-proximal, ExTRI, FANTOM4, IntAct, KEGG, NTNU.Curated, RegNetwork, TFactS, TRED, TRRUST; PMID 10464281, 15184887, 15469392, 17204573, 17959148, 18184402, 19259613, 19289167 and 8 more
- MYD88: CollecTRI, DoRothEA, TFactS, TRRUST; PMID 12244150, 7567467
- MYH14: ENCODE-distal
- MYO16: ENCODE-distal
- MYO1B: ENCODE-distal
- NAMPT: ENCODE-proximal
- NANOG: CollecTRI, DoRothEA, ExTRI, NTNU.Curated, TRRUST; PMID 16801560, 21689689, 24462277
- NAPSA: ENCODE-distal
- NDRG1: ENCODE-proximal
- NFIL3: ENCODE-proximal
- NFKBIZ: ENCODE-proximal
- NIBAN2 (niban apoptosis regulator 2): ARACNe-GTEx, DoRothEA, ENCODE-proximal, ReMap
- NIBAN3: ENCODE-distal
- NIPAL4: ENCODE-proximal
- NLK: CollecTRI, DoRothEA, JASPAR, TRRUST; PMID 15764709
- NME1: CollecTRI, DoRothEA, ExTRI, NTNU.Curated, TRRUST; PMID 23583378
- NNMT: ARACNe-GTEx, CollecTRI, DoRothEA, ENCODE-proximal, ExTRI, GEREDB, NTNU.Curated, TFactS; PMID 17922140
- NOS3: CollecTRI, DoRothEA, ExTRI, HTRI, HTRIdb, NTNU.Curated; PMID 16887796, 19118090, 19754268, 21611796
- NOX1: CollecTRI, DoRothEA, ExTRI, NTNU.Curated, TRRUST; PMID 19834108, 22120521
- NOX4: CollecTRI, DoRothEA, TRRUST; PMID 19834108
- NOX5: CollecTRI, DoRothEA, IntAct, TRRUST; PMID 22348975
- NPC1: ENCODE-proximal
- NR2C2: CollecTRI, DoRothEA, TRRUST; PMID 15764709
- NUAK2: ENCODE-proximal
- NUCLEOLIN: ENCODE-distal
- NUP107: ENCODE-proximal
- OAS1: CollecTRI, DoRothEA, TRRUST; PMID 18550668
- ODC1: ENCODE-proximal
- OLR1: ENCODE-proximal
- OPRM1: CollecTRI, DoRothEA, ExTRI, NTNU.Curated, TRRUST; PMID 15448191, 18284609
- OSM: CollecTRI, DoRothEA, ExTRI, RegNetwork, TRED, TRRUST; PMID 10391682, 16909117, 19404962, 8559663, 8918689
- OSMR: ENCODE-proximal
- P2RY10: ENCODE-distal
- P2RY11: ENCODE-distal
- P2RY2: ENCODE-distal
- PALS2: ENCODE-distal
- PANX1 (pannexin 1): ENCODE-proximal
- PARP9: ENCODE-proximal
- PAX3: CollecTRI, DoRothEA, TRRUST; PMID 19074888
- PDE4DIP: ENCODE-proximal
- PDE6A: ENCODE-proximal
- PDZK1IP1 (PDZK1 interacting protein 1): ENCODE-proximal
- PERP: ENCODE-distal
- PGF: CollecTRI, DoRothEA, ExTRI, KEGG, NTNU.Curated, TRRUST; PMID 23042533
- PGK1 (phosphoglycerate kinase 1): ENCODE-distal
- PGS1: ARACNe-GTEx, DoRothEA, ENCODE-proximal, ReMap
- PHB1 (prohibitin 1): CollecTRI, DoRothEA, ExTRI, NTNU.Curated, TRRUST; PMID 17324931
- PI3: ENCODE-proximal
- PIAS3: CollecTRI, DoRothEA, ExTRI, TRRUST; PMID 11071847, 12804609, 14630083, 16368885, 19201870, 19608614, 21519923, 23959540
- PIM1: ARACNe-GTEx, CollecTRI, DoRothEA, ExTRI, GEREDB, JASPAR, KEGG, KEGG-MEDICUS, NTNU.Curated, RegNetwork, TRED, TRRUST; PMID 10068671, 17717068, 18426800, 22273698
- PIM2: KEGG
- PLA2G4D: ENCODE-proximal
- PLA2G4E: ENCODE-proximal
- PLCG2: DoRothEA, ENCODE-distal, ReMap
- PLD1: DoRothEA, ENCODE-proximal, ReMap
- PLK1: CollecTRI, ExTRI, NTNU.Curated, Pavlidis2021, SIGNOR; PMID 22108192
- PLSCR1: CollecTRI, ENCODE-proximal, TFactS; PMID 16293640
- PMF1: ENCODE-proximal
- POC1A: ENCODE-proximal
- POMC: CollecTRI, ExTRI, KEGG, NTNU.Curated, SIGNOR; PMID 10196143, 11104795, 12239103, 12639901, 12697721, 17023536, 19049975, 23370526
- POU2F1: CollecTRI, DoRothEA, ExTRI, NTNU.Curated, TRRUST; PMID 23172665
- POU2F2 (POU class 2 homeobox 2): DoRothEA, ENCODE-distal, ReMap
- PPARA: CollecTRI, DoRothEA, ExTRI, NTNU.Curated, TRRUST; PMID 24242046
- PPARGC1B (PPARG coactivator 1 beta): KEGG
- PRDM1: CollecTRI, DoRothEA, ExTRI, GEREDB, NTNU.Curated, TRRUST; PMID 12953803, 1702555, 18354204, 20064451
- PRMT1: ENCODE-distal
- PRNP: ENCODE-distal, ENCODE-proximal
- PROM2: ENCODE-distal
- PROS1: CollecTRI, DoRothEA, ExTRI, HOCOMOCO, NTNU.Curated, TRRUST; PMID 16840717
- PSMB5: CollecTRI, DoRothEA, TRRUST; PMID 24627483
- PSMB9: ENCODE-distal
- PTEN: CollecTRI, DoRothEA, ExTRI, NTNU.Curated, TRRUST; PMID 19339266, 22055460
- PTGS2: CollecTRI, DoRothEA, ExTRI, KEGG, NTNU.Curated, Pavlidis2021, TRRUST; PMID 14688368, 20145033, 21172343, 24127267
- PTHLH: ENCODE-distal
- PTPN13: CollecTRI, DoRothEA, ExTRI, IntAct, NTNU.Curated, TRRUST; PMID 15870198, 24191246
- PTPN6: CollecTRI, DoRothEA, ExTRI, NTNU.Curated, TRRUST; PMID 14630083, 15870198, 16825495, 18331586, 21792937, 24058781
- RAB3IL1: ENCODE-distal
- RAD23B (RAD23 nucleotide excision repair protein B): ENCODE-proximal
- RASAL3: ENCODE-distal
- RCAN2: ENCODE-proximal
- RCL1: ENCODE-distal
- RECQL5: ENCODE-distal
- RFPL4B: ENCODE-distal
- RFTN1 (raftlin, lipid raft linker 1): ENCODE-proximal
- RGS2: ENCODE-proximal
- RNF213 (ring finger protein 213): DoRothEA, ENCODE-proximal, ReMap
- RNLS (renalase, FAD dependent amine oxidase): CollecTRI, DoRothEA, DoRothEA-A, IntAct, ORegAnno; PMID 25295465
- ROR1: CollecTRI, DoRothEA, ExTRI, IntAct, KEGG, NTNU.Curated, Pavlidis2021, TRRUST; PMID 20686606
- RPL12: ENCODE-distal
- RPL32 (ribosomal protein L32): ENCODE-distal
- RPL35: ENCODE-proximal
- RRAGD (Ras related GTP binding D): ENCODE-distal
- RRM2B: ENCODE-proximal
- RUBCNL: ENCODE-distal
- RUNX1: ARACNe-GTEx, DoRothEA, ENCODE-proximal, ReMap
- RUNX3: ENCODE-distal
- S100A10: ENCODE-proximal
- S100A11: CollecTRI, DoRothEA, ExTRI, NTNU.Curated, ReMap, TRRUST; PMID 24376686
- S100A3 (S100 calcium binding protein A3): ENCODE-proximal
- S100A8: ENCODE-proximal
- S100A9: ARACNe-GTEx, CollecTRI, DoRothEA, ENCODE-proximal, ExTRI, IntAct, NTNU.Curated, Pavlidis2021, SIGNOR; PMID 18809714, 22962574, 24747959
- S1PR1: CollecTRI, DoRothEA, GEREDB, Pavlidis2021, TRRUST; PMID 21102457
- SAA1: CollecTRI, DoRothEA, ENCODE-proximal, ExTRI, NTNU.Curated, TFactS, TRRUST; PMID 14733913, 16236134, 23391827
- SAA2: ENCODE-proximal
- SACK1A: ENCODE-proximal
- SACK1B (scaffolding CK1 anchoring protein B): ENCODE-proximal
- SALL4: CollecTRI, DoRothEA, ExTRI, NTNU.Curated, SIGNOR, TRRUST; PMID 19151334
- SAMSN1: ENCODE-distal, ENCODE-proximal
- SBNO2: ARACNe-GTEx, CollecTRI, DoRothEA, ENCODE-proximal, GEREDB, ReMap; PMID 18025162
- SBSN: ENCODE-distal
- SCAF11: ENCODE-proximal
- SCEL: ENCODE-distal
- SCYL3: ENCODE-proximal
- SDR16C5: ENCODE-proximal
- SDR42E1: ENCODE-distal
- SEC22B: ENCODE-proximal
- SELPLG: ENCODE-proximal
- SEMA4B (semaphorin 4B): ARACNe-GTEx, DoRothEA, ENCODE-proximal, ReMap
- SEPTIN9: DoRothEA, ENCODE-proximal, ReMap
- SERPINA1: ENCODE-proximal
- SERPINB1: ENCODE-proximal
- SERPINB10: ENCODE-distal
- SERPINB13: ENCODE-distal
- SERPINB2: ENCODE-distal
- SERPINB3: ENCODE-distal, ENCODE-proximal
- SERPINB4 (serpin family B member 4): ENCODE-proximal
- SERPINB5: ENCODE-distal
- SERPINB7: ENCODE-distal
- SETD2: KEGG
- SFR1: ENCODE-proximal
- SHC1: ENCODE-proximal
- SHH: CollecTRI, DoRothEA, TRRUST; PMID 22554932
- SLC10A6: ENCODE-proximal
- SLC13A3: ENCODE-distal
- SLC16A14 (solute carrier family 16 member 14): ENCODE-distal
- SLC25A44: ENCODE-proximal
- SLC35D4: ENCODE-distal
- SLC35F6 (solute carrier family 35 member F6): ENCODE-proximal
- SLC45A2 (solute carrier family 45 member 2): ENCODE-distal
- SLC46A3: ENCODE-proximal
- SLC50A1: ENCODE-proximal
- SMG1: ENCODE-proximal
- SOCS1: CollecTRI, DoRothEA, ExTRI, KEGG, NTNU.Curated, RegNetwork, TRED, TRRUST; PMID 10809230, 14630083, 16432158, 18843197, 20003295, 20357037
- SOCS3: ARACNe-GTEx, CollecTRI, DoRothEA, DoRothEA-A, ENCODE-proximal, ExTRI, GEREDB, KEGG, NTNU.Curated, Pavlidis2021, RegNetwork, SIGNOR, TFactS, TRED, TRRUST; PMID 10359822, 11159537, 11682619, 11788008, 12565872, 12639901, 14688368, 15184887 and 27 more
- SOD2: ARACNe-GTEx, CollecTRI, DoRothEA, ENCODE-proximal, ExTRI, NTNU.Curated, ReMap; PMID 19474327, 21940958
- SP140 (SP140 nuclear body protein): ENCODE-distal
- SPATA46: ENCODE-proximal
- SPATA6L: ENCODE-proximal
- SPI1: CollecTRI, ENCODE-distal, GEREDB; PMID 11889125
- SPIB: ENCODE-distal
- SPN: ENCODE-distal
- SRCAP: ENCODE-distal
- SRFBP1: ENCODE-proximal
- STAR: ENCODE-distal
- STAT1: ARACNe-GTEx, CollecTRI, DoRothEA, DoRothEA-A, ExTRI, NTNU.Curated, SIGNOR, TRRUST; PMID 22693070
- STAT2: ENCODE-proximal
- STAT3: CollecTRI, DoRothEA, ENCODE-proximal, ExTRI, FANTOM4, IntAct, NTNU.Curated, ReMap, TFactS; PMID 10660304, 10959419, 11104795, 11120780, 12640143, 14498832, 15284113, 15688401 and 26 more
- STEAP2: ENCODE-proximal
- STING1: ENCODE-proximal
- STK11: CollecTRI, DoRothEA, TRRUST; PMID 24913037
- STOM: ENCODE-proximal
- STS (steroid sulfatase): CollecTRI, DoRothEA, TRRUST; PMID 21331591
- SUB1: ENCODE-distal
- SVIL: DoRothEA, ENCODE-proximal, ReMap
- SYN3: ENCODE-proximal
- TARS1: ENCODE-proximal
- TBPL2: ENCODE-proximal
- TERT: CollecTRI, DoRothEA, ExTRI, NTNU.Curated, TRRUST; PMID 16061629, 17525530, 17615260, 18594176, 19649288, 20171193, 20723213, 22709411 and 1 more
- TGFB1: CollecTRI, CytReg, DoRothEA, ExTRI, GEREDB, IntAct, NTNU.Curated, SIGNOR, TRRUST; PMID 11114305, 16474852, 16606674, 19797626, 20939432, 20962578, 22378047, 23437118 and 3 more
- TGFB3: ENCODE-proximal
- TIFA: KEGG
- TIMM9: ENCODE-proximal
- TIMP1: ARACNe-GTEx, CollecTRI, DoRothEA, ExTRI, GEREDB, NTNU.Curated, RegNetwork, TRED, TRRUST; PMID 11918744, 15161657, 15920698, 16931573, 24036113, 8559663
- TJP2 (tight junction protein 2): DoRothEA, ENCODE-proximal, ReMap
- TKFC: ENCODE-distal
- TLR7: ENCODE-distal
- TM4SF1: ENCODE-proximal
- TM4SF20: DoRothEA, ENCODE-proximal, ReMap
- TMEM256 (transmembrane protein 256): ENCODE-proximal
- TMPRSS11D: ENCODE-proximal
- TMT1B: ENCODE-proximal
- TNFAIP8: DoRothEA, ENCODE-distal, ENCODE-proximal, ReMap
- TNFRSF10B: CollecTRI, DoRothEA, TRRUST; PMID 19351839
- TNFRSF17: ENCODE-distal
- TNFRSF1A: ENCODE-proximal
- TNIP1: DoRothEA, ENCODE-proximal, ReMap
- TNIP3: ENCODE-proximal
- TP53 (tumor protein p53): CollecTRI, DoRothEA, ExTRI, FANTOM4, JASPAR, NTNU.Curated, Pavlidis2021, TRRUST; PMID 16107692, 20043094, 23874455
- TP53AIP1: ENCODE-distal
- TP63: CollecTRI, DoRothEA, ExTRI, NTNU.Curated, TRRUST; PMID 18198175
- TPK1: ENCODE-proximal
- TRAF3IP2: ENCODE-proximal
- TRH: CollecTRI, DoRothEA, DoRothEA-A, ExTRI, NTNU.Curated, PAZAR, RegNetwork, TFactS, TRED, TRRUST; PMID 11134186, 14764629, 14764630
- TRIB1: ENCODE-proximal
- TRIM25: ENCODE-proximal
- TRIM40: ENCODE-proximal
- TUSC1: ENCODE-proximal
- TWIST1: CollecTRI, DoRothEA, ExTRI, NTNU.Curated, TRRUST; PMID 17909010, 23161342, 23492367, 23623921, 24491388
- TWIST2: CollecTRI, DoRothEA, TRRUST; PMID 17909010
- TYK2: CollecTRI, DoRothEA, ExTRI, TRRUST; PMID 16959875, 18550668
- UBE2D3: ENCODE-proximal
- UCP2: CollecTRI, DoRothEA, TRRUST; PMID 21344490
- ULBP2: ENCODE-proximal
- USP20: ENCODE-distal
- USP32: ENCODE-proximal
- USP7: CollecTRI, DoRothEA, ExTRI, IntAct, NTNU.Curated, TRRUST; PMID 22750444
- VDR: CollecTRI, DoRothEA, TRRUST; PMID 23424038
- VEGFA: CollecTRI, DoRothEA, DoRothEA-A, ExTRI, GEREDB, HTRI, HTRIdb, IntAct, KEGG, KEGG-MEDICUS, NTNU.Curated, RegNetwork, SIGNOR, TFactS, TRED, TRRUST; PMID 10744750, 11744720, 11960372, 11960378, 12545153, 12824281, 15665043, 15688401 and 39 more
- VEGFB: CollecTRI, DoRothEA, KEGG, TRRUST; PMID 16899623, 21731766
- VIM: CollecTRI, ExTRI, GEREDB, NTNU.Curated, PAZAR; PMID 14712222, 19088723
- VIP: CollecTRI, DoRothEA, DoRothEA-A, PAZAR, RegNetwork, TFactS, TRED; PMID 11259431, 7595475, 7713908, 9642274
- VRK3: ENCODE-proximal
- VWA5A: ENCODE-proximal
- WBP1L: ENCODE-proximal
- WFDC2: ENCODE-distal
- XG: ENCODE-distal
- YBX3: ENCODE-proximal
- ZC3H3: ENCODE-proximal
- ZC3H7A (zinc finger CCCH-type containing 7A): ENCODE-distal
- ZC4H2: ENCODE-distal
- ZCCHC7: ENCODE-distal
- ZFP36: ARACNe-GTEx, CollecTRI, DoRothEA, ENCODE-proximal, GEREDB, NTNU.Curated, TRRUST; PMID 19542371, 21606497, 22865915
- ZKSCAN2: ENCODE-distal
- ZNF460: ENCODE-proximal
- ZNF473: ENCODE-proximal
- ZNF595: ENCODE-proximal
- ZNF718: ENCODE-proximal
- ZSWIM1: ENCODE-distal
